Casp8ap2 (MGI:MGI:1349399)
Organism: Mus musculus
Type: Gene Ontology causal activity model

Annotated activities:
- Casp8ap2 has cysteine-type endopeptidase activator activity involved in apoptotic process [direct assay: PMID 10235259]
- Casp8ap2 has identical protein binding [direct assay: PMID 10235259]
- Casp8ap2 acts causally upstream of or within extrinsic apoptotic signaling pathway via death domain receptors [direct assay: PMID 10235259]
- Casp8ap2 acts causally upstream of or within obsolete positive regulation of cysteine-type endopeptidase activity [direct assay: PMID 10235259]
- Casp8ap2 has protein binding; input Fadd [physical interaction: PMID 10235259]
- Casp8ap2 has protein binding [physical interaction: PMID 10235259]
- Casp8ap2 has protein binding; input Sumo1 [physical interaction: PMID 11591653]